# phosphoenolpyruvate carboxykinase (PCK1, UniProt P10963)

Organism: Saccharomyces cerevisiae S288C
EC: 4.1.1.49

## Reactions catalysed
Adenosine triphosphate + Oxalacetic acid <=> Adenosine diphosphate + Phosphoenolpyruvic acid